Kinetic measurements of one enzymatic reaction
Paracoccus denitrificans: methylamine dehydrogenase (amicyanin) (EC 1.4.9.1), mauA (P22619), mauB (P29894), mauB (P29894). Source: Steady-state kinetic analysis of the quinoprotein methylamine dehydrogenase from Paracoccus denitrificans (PMID 2775197).
  forward direction; rate law Ping Pong; pH 7.5, 30 °C; concentration(Acceptor) 0.005 M, Km(Histamine) 0.0015 M, concentration(unknown compound) 1.6e-08 M, Vmax/Km(Histamine) 1.833 l g^-1 s^-1
  forward direction

Reaction: H2O + Acceptor + Histamine <-> NH3 + Reduced acceptor + Imidazole-4-acetaldehyde (SABIO-RK)